Reaction: 3-methylbutanoate + 2 H(+) + NADPH = 3-methylbutanal + NADP(+) + H2O
Mass and charge balanced.
Compounds:
- 3-methylbutanoate (MNXM1137662; chebi:48942), C5H9O2, charge -1, SMILES CC(C)CC(=O)[O-]
- H(+) (MNXM1; mnx:PROTON), H, charge 1, SMILES [H+]
- NADPH (MNXM738702; chebi:57783), C21H26N7O17P3, charge -4, SMILES NC(=O)C1=CN([C@@H]2O[C@H](COP(=O)([O-])OP(=O)([O-])OC[C@H]3O[C@@H](N4C=NC5=C4N=CN=C5N)[C@H](OP(=O)([O-])[O-])[C@@H]3O)[C@@H](O)[C@H]2O)C=CC1
- 3-methylbutanal (MNXM1711; chebi:16638), C5H10O, charge 0, SMILES CC(C)CC=O
- NADP(+) (MNXM5; chebi:58349), C21H25N7O17P3, charge -3, SMILES NC(=O)C1=CC=C[N+]([C@@H]2O[C@H](COP(=O)([O-])OP(=O)([O-])OC[C@H]3O[C@@H](N4C=NC5=C4N=CN=C5N)[C@H](OP(=O)([O-])[O-])[C@@H]3O)[C@@H](O)[C@H]2O)=C1
- H2O (WATER; mnx:WATER), H2O, charge 0, SMILES [H]O[H]

The same reaction in each source database:
- Rhea: 3-methylbutanal + NADP(+) + H2O = 3-methylbutanoate + NADPH + 2 H(+)
- SABIO-RK: H2O + NADP+ + 3-Methylbutanal = H+ + NADPH + Isovaleric acid

Names: aminobutyraldehyde dehydrogenase
EC numbers: 1.2.1.19 (aminobutyraldehyde dehydrogenase)
Source identifiers: Rhea 76651, SABIO-RK 11136
MetaNetX MNXR141458
